MSMEG_4140 regulon
Mycobacterium smegmatis str. MC2 155, RegPrecise 3

Biological process: Metabolite transport
Regulator family: GntR/MocR
Regulator locus tag: MSMEG_4140, MSMEG_6371, MSMEG_5760, MSMEG_1572
Regulog: MSMEG_4140 - Mycobacteriaceae
Regulator type: Transcription factor
Size: 5 genes in 4 operons
Method: comparative genomics reconstruction; positions are relative to the first gene's start codon

Regulated operons:
Operon MSMEG_4137-MSMEG_4136
  Site: GAAGTGGCCCAA-(12)-AGAATGGACCAG at -119 (score 8.1)
  MSMEG_4137: hypothetical protein
  MSMEG_4136: epimerase-dehydratase, putative
Operon PF00892
  Site: CATTTGGTCCAT-(12)-AACTTGGTGCTG at -30 (score 6.7)
  PF00892 (MSMEG_1571): Permeases of the drug/metabolite transporter (DMT) superfamily
Operon pcaC
  Site: GAATTGGCCCGT-(12)-ACATTGAACCAT at -68 (score 8.6)
  pcaC (MSMEG_6370): 4-carboxymuconolactone decarboxylase domain/alkylhydroperoxidase AhpD family core domain protein
Operon PF07883
  Site: CAACTGGACCCC-(12)-GAAGTGGACCCA at -71 (score 7.3)
  PF07883 (MSMEG_5761): Cupin 2, conserved barrel domain protein
